Cell-Cell communication

Organism: Homo sapiens
Source: Reactome R-HSA-1500931

Cell-to-Cell communication is crucial for multicellular organisms because it allows organisms to coordinate the activity of their cells. Some cell-to-cell communication requires direct cell-cell contacts mediated by receptors on their cell surfaces. Members of the immunoglobulin superfamily (IgSF) proteins are some of the cell surface receptors involved in cell-cell recognition, communication and many aspects of the axon guidance and synapse formation-the crucial processes during embryonal development (Rougon & Hobert 2003).
Processes annotated here as aspects of cell junction organization mediate the formation and maintenance of adherens junctions, tight junctions, and gap junctions, as well as aspects of cellular interactions with extracellular matrix and hemidesmosome assembly. Nephrin protein family interactions are central to the formation of the slit diaphragm, a modified adherens junction. Interactions among members of the signal regulatory protein family are important for the regulation of migration and phagocytosis by myeloid cells.
References, PMID: 17766183, 18837673, 12598678, 16691243, 20554646, 1616050

Sub-pathways:
- Cell junction organization
- Nephrin family interactions
- Signal regulatory protein family interactions

Members (sub-pathways included) (325): 6881, 7999, 9093, ACTN1, ACTN2, ACTN3, ACTN4, ADAM19, ADAM33, ADRM1, AFDN, AGO1, AGO2, AGO3, AGO4, AMOT, ANG, ANGPTL4, ANK3, ARHGAP32, ARHGEF4, ARHGEF6, ARID1A, BANP, BHLHE22, BIRC2, CADM1, CADM2, CADM3, CANX, CASK, CBLL1, CD151, CD2AP, CD47, CDC42, CDH1, CDH10, CDH11, CDH12, CDH13, CDH15, CDH17, CDH18, CDH19, CDH2, CDH24, CDH3, CDH4, CDH5, CDH6, CDH7, CDH8, CDH9, CLDN1, CLDN10, CLDN11, CLDN12, CLDN14, CLDN15, CLDN16, CLDN17, CLDN18, CLDN19, CLDN2, CLDN20, CLDN22, CLDN23, CLDN3, CLDN4, CLDN5, CLDN6, CLDN7, CLDN8, CLDN9, COL17A1, CRB3, CSNK2A1, CSNK2A2, CSNK2A3, CSNK2B, CTBP1, CTBP2, CTNNA1, CTNNB1, CTNND1, CTSB, CTSL, CTSS, DAD1, DDOST, DNM2, DNTTIP1, DOCK1, DST, EED, ELMO1, EPS15, EZH2, F11R, FARP2, FBLIM1, FERMT2, FLNA, FLNC, FOXA2, FOXF1, FOXJ2, FOXP2, FOXQ1, FURIN, FYB1, FYN, GANAB, GRB2, H2AB1, H2AC14, H2AC18, H2AC20, H2AC4, H2AC6, H2AC7, H2AJ, H2AX, H2AZ2, H2BC1, H2BC11, H2BC12, H2BC12L, H2BC13, H2BC14, H2BC15, H2BC17, H2BC21, H2BC26, H2BC3, H2BC4, H2BC5, H2BC9, H3-3A, H3C1, H3C15, H4C1, HACE1, HDAC1, HDAC2, HEYL, HOXC8, IL6, IL6R, IL6ST, ILF3, ILK, IQGAP1, ITGA6, ITGB1, ITGB4, JAK1, JAK2, JUP, KDM1A, KIRREL1, KIRREL2, KIRREL3, KLF4, KLF9, KMT5A, LAMA3, LAMB3, LAMC2, LIMS1, LIMS2, MAGI2, MAPK1, MAPK3, MCRIP1, MDM2, MIR10B, MIR200C, MIR451A, MIR9-1, MIR9-2, MIR9-3, MOGS, MOV10, MPHOSPH8, MTBP, MYC, MYCN, NCK1, NCK2, NECTIN1, NECTIN2, NECTIN3, NECTIN4, NFKB1, NPHS1, OST4, OSTC, PALS1, PARD3, PARD6A, PARD6B, PARD6G, PARVA, PARVB, PATJ, PCSK6, PCSK7, PIK3CA, PIK3CB, PIK3R1, PIK3R2, PIP5K1C, PKM, PLEC, POMT1, POMT2, PRDM8, PRKCI, PRKCSH, PSMA1, PSMA2, PSMA3, PSMA4, PSMA5, PSMA6, PSMA7, PSMB1, PSMB2, PSMB3, PSMB4, PSMB5, PSMB6, PSMB7, PSMC1, PSMC2, PSMC3, PSMC4, PSMC5, PSMC6, PSMD1, PSMD11, PSMD12, PSMD13, PSMD14, PSMD2, PSMD3, PSMD6, PSMD7, PSMD8, PTK2, PTK2B, PTPN11, PTPN6, PVR, PXN, RAC1, RACK1, RB1, RBBP4, RBBP7, RELA, RNF19B, RPN1, RPN2, RPS27A, RSU1, SDK1, SDK2, SEC11A, SEC11C, SEM1, SIRPA, SIRPB1, SIRPG, SIRT1, SKAP2, SMARCA4, SNAI1, SNAI2, SOX10, SP1, SPCS1, SPCS2, SPCS3, SPTAN1, SPTBN1, SRC, STAT3, STRAP, STT3A, SUZ12, TCF12, TCF3, TESK1, TFAP2A, TGIF2, TIAM1, TLE1, TMEM258, TNRC6A, TNRC6B, TNRC6C, TRAF7, TWIST1, TWIST2, TYK2, TYROBP, UBA52, UBB, UBC, UCA1, VASP, VAV2, VCL, WASL, WT1, XIAP, ZBTB33, ZC3H12A, ZEB1, ZEB2, ZMYM2, ZNF217
Severe acute respiratory syndrome coronavirus 2 genes: E